Curated chemical-gene interactions, Comparative Toxicogenomics Database
Organism: organism not stated

The compound results in decreased activity of protein:
- KCNN4 (PMID 23516517)

Effects on cell and tissue processes:
- the compound results in increased cellular oxidant detoxification (PMID 9825118)
- [the compound results in increased cellular oxidant detoxification] which results in decreased abundance of Hydrogen Peroxide (PMID 9825118)
- [the compound results in increased cellular oxidant detoxification] which results in decreased abundance of Hydroxyl Radical (PMID 9825118)
- [the compound results in increased cellular oxidant detoxification] which results in decreased abundance of Hypochlorous Acid (PMID 9825118)
- [the compound results in increased cellular oxidant detoxification] which results in decreased abundance of Superoxides (PMID 9825118)

Compound: Mesalamine (MeSH D019804)
